Reaction: Extracellular lipopolysaccharide group O:53 with a very long O antigen polysaccharide (MNXM1092162) [side 1] = Extracellular lipopolysaccharide group O:53 with a very long O antigen polysaccharide (MNXM1092162) [side 2]
Mass and charge balanced. Transport between compartments.
Compounds:
- Extracellular lipopolysaccharide group O:53 with a very long O antigen polysaccharide (MNXM1092162; biggM:LPS53__L)

The same reaction in each source database:
- BiGG: Extracellular lipopolysaccharide group O:53 with a very long O antigen polysaccharide [model boundary] = Extracellular lipopolysaccharide group O:53 with a very long O antigen polysaccharide [extracellular]
- BiGG: Extracellular lipopolysaccharide group O:53 with a very long O antigen polysaccharide [extracellular] = Extracellular lipopolysaccharide group O:53 with a very long O antigen polysaccharide [periplasm]

Names: Lipopolysaccharide with a long O-antigen consisting of 15 repeat units group O:53 export; Lipopolysaccharide with long O-antigen consisting of 25 repeat units group O:53 lpt translocase via ATP binding cassette

Source identifiers: BiGG EX_LPS53__L_e, BiGG LPS53TL
MetaNetX MNXR156548
